Organism: Rattus norvegicus
Source: PhosphoSitePlus regulatory sites

Modified sites with a known effect (7):
- S135 phosphorylation: QMDRVDQsAVGFEYQ | domain HS1_rep | function: molecular association, regulation | process: cytoskeletal reorganization | protein binding: ACTB (disrupted) | note: phospho-mimetic mutant shows atypical growth cone filopodia | PMID 26033110
- T145 phosphorylation: GFEYQGKtEKHASQK | domain HS1_rep | function: molecular association, regulation | process: cell motility, inhibited; cytoskeletal reorganization | protein binding: ACTB (disrupted) | note: decrease actin bundling, altered higher order structure of dynamin1-cort complex, deformed lamelipodia and short filopodia; phospho-mimetic mutant shows atypical growth cone filopodia | PMID 26033110; 30570111
- S172 phosphorylation: QADRVDKsAVGFDYQ | domain HS1_rep | function: molecular association, regulation | process: cytoskeletal reorganization | protein binding: ACTB (disrupted) | note: phospho-mimetic mutant shows atypical growth cone filopodia | PMID 26033110
- T219 phosphorylation: GFEYQGKtEKHESQK | domain HS1_rep | function: molecular association, regulation | process: cytoskeletal reorganization; cell motility, inhibited | protein binding: ACTB (disrupted) | note: decrease actin bundling, altered higher order structure of dynamin1-cort complex, deformed lamelipodia and short filopodia | PMID 30570111
- Y421 phosphorylation: RPPSSPIyEDAAPLK | process: carcinogenesis, induced; cell motility, induced; cell motility, altered; cell adhesion, altered; signaling pathway regulation | PMID 15383621; 16905744; 21725361
- Y466 phosphorylation: AYTSEPVyETTEVPG | process: cell adhesion, altered | PMID 15383621
- Y482 phosphorylation: YQAEDDTyDGYESDL | process: cell adhesion, altered | PMID 15383621

Protein: Cttn (cortactin)
Protein type: Actin-binding; Cytoskeletal; Motility/polarity/chemotaxis
UniProt: NP_001385572
